MNXR188407: D-myo-Inositol-1,4,5-trisphosphate 5-phosphohydrolase

Reaction: 1D-myo-inositol 1,4-bisphosphate + phosphate = 1D-myo-inositol 1,4,5-trisphosphate + H2O
Mass and charge balanced.
Compounds:
- 1D-myo-inositol 1,4-bisphosphate (MNXM1103941; chebi:58282), C6H10O12P2, charge -4, SMILES O=P([O-])([O-])O[C@H]1[C@H](O)[C@@H](O)[C@H](OP(=O)([O-])[O-])[C@@H](O)[C@H]1O
- phosphate (MNXM9; chebi:43474), HO4P, charge -2, SMILES [H]OP(=O)([O-])[O-]
- 1D-myo-inositol 1,4,5-trisphosphate (MNXM1103971; chebi:203600), C6H9O15P3, charge -6, SMILES O=P([O-])([O-])O[C@@H]1[C@H](O)[C@H](O)[C@@H](OP(=O)([O-])[O-])[C@H](OP(=O)([O-])[O-])[C@H]1O
- H2O (WATER; mnx:WATER), H2O, charge 0, SMILES [H]O[H]
EC numbers: 3.1.3.36 (phosphoinositide 5-phosphatase); 3.1.3.56 (inositol-polyphosphate 5-phosphatase)

The same reaction in each source database:
- BiGG MI145PP (D-myo-Inositol-1,4,5-trisphosphate 5-phosphohydrolase): Phosphate + 1D-myo-Inositol 1,4-bisphosphate = H2O H2O + 1D myo Inositol 1 4 5 trisphosphate C6H9O15P3
- BiGG MITPn (D-myo-Inositol-1,4,5-trisphosphate 5-phosphohydrolase, nucleus): Phosphate + 1D-myo-Inositol 1,4-bisphosphate = H2O H2O + 1D myo Inositol 1 4 5 trisphosphate C6H9O15P3
- KEGG R03394 (D-myo-inositol-1,4,5-trisphosphate 5-phosphohydrolase): D-myo-Inositol 1,4,5-trisphosphate + H2O <=> 1D-myo-Inositol 1,4-bisphosphate + Orthophosphate
- MetaCyc 3.1.3.56-RXN: H2O + D-myo-inositol (1,4,5)-trisphosphate => D-myo-inositol (1,4)-bisphosphate + phosphate
- Rhea 19797: 1D-myo-inositol 1,4,5-trisphosphate + H2O = 1D-myo-inositol 1,4-bisphosphate + phosphate
- SABIO-RK 3198: H2O + D-myo-Inositol 1,4,5-trisphosphate = Phosphate + 1D-myo-Inositol 1,4-bisphosphate
- ModelSEED rxn02435 (D-myo-Inositol-1,4,5-trisphosphate 5-phosphohydrolase; 1D-myo-inositol-1,4,5-trisphosphate 5-phosphohydrolase; D-myo-inositol 1,4,5-triphosphate 5-phosphatase; D-myo-inositol 1,4,5-trisphosphate 5-phosphatase; D-myo-inositol(1,4,5)/(1,3,4,5)-polyphosphate 5-phosphatase; Inositol-1,4,5-trisphosphate 5-phosphatase; Ins(1,4,5)P3 5-phosphatase; InsP3/Ins(1,3,4,5)P4 5-phosphatase; L-myo-inositol 1,4,5-trisphosphate-monoesterase; R03394; inosine triphosphatase; inositol 1,4,5-trisphosphate phosphatase; inositol phosphate 5-phosphomonoesterase; inositol polyphosphate-5-phosphatase; inositol trisphosphate phosphomonoesterase; inositol-1,4,5-trisphosphate 5-phosphatase; inositol-1,4,5-trisphosphate/1,3,4,5-tetrakisphosphate 5-phosphatase; inositol-polyphosphate 5-phosphatase; myo-inositol-1,4,5-trisphosphate 5-phosphatase; type I inositol-polyphosphate phosphatase): H2O + Ins(1,4,5)P3 = Phosphate + Inositol 1,4-bisphosphate
- ModelSEED rxn17853 (InsP3/Ins(1,3,4,5)P4 5-phosphatase; 1D-myo-inositol-1,4,5-trisphosphate 5-phosphohydrolase; 3.1.3.56-RXN.n; D-myo-Inositol-1,4,5-trisphosphate 5-phosphohydrolase; D-myo-inositol 1,4,5-triphosphate 5-phosphatase; D-myo-inositol 1,4,5-trisphosphate 5-phosphatase; D-myo-inositol(1,4,5)/(1,3,4,5)-polyphosphate 5-phosphatase; Inositol-1,4,5-trisphosphate 5-phosphatase; Ins(1,4,5)P3 5-phosphatase; L-myo-inositol 1,4,5-trisphosphate-monoesterase; inosine triphosphatase; inositol 1,4,5-trisphosphate phosphatase; inositol phosphate 5-phosphomonoesterase; inositol polyphosphate-5-phosphatase; inositol trisphosphate phosphomonoesterase; inositol-1,4,5-trisphosphate 5-phosphatase; inositol-1,4,5-trisphosphate/1,3,4,5-tetrakisphosphate 5-phosphatase; inositol-polyphosphate 5-phosphatase; myo-inositol-1,4,5-trisphosphate 5-phosphatase; type I inositol-polyphosphate phosphatase): H2O + Ins(1,4,5)P3 = Phosphate + Inositol 1,4-bisphosphate
- ModelSEED rxn30583 (3.1.3.56-RXN; 1D-myo-inositol-1,4,5-trisphosphate 5-phosphohydrolase; D-myo-Inositol-1,4,5-trisphosphate 5-phosphohydrolase; D-myo-inositol 1,4,5-triphosphate 5-phosphatase; D-myo-inositol 1,4,5-trisphosphate 5-phosphatase; D-myo-inositol(1,4,5)/(1,3,4,5)-polyphosphate 5-phosphatase; Inositol-1,4,5-trisphosphate 5-phosphatase; Ins(1,4,5)P3 5-phosphatase; InsP3/Ins(1,3,4,5)P4 5-phosphatase; L-myo-inositol 1,4,5-trisphosphate-monoesterase; inosine triphosphatase; inositol 1,4,5-trisphosphate phosphatase; inositol phosphate 5-phosphomonoesterase; inositol polyphosphate-5-phosphatase; inositol trisphosphate phosphomonoesterase; inositol-1,4,5-trisphosphate 5-phosphatase; inositol-1,4,5-trisphosphate/1,3,4,5-tetrakisphosphate 5-phosphatase; inositol-polyphosphate 5-phosphatase; myo-inositol-1,4,5-trisphosphate 5-phosphatase; reac_108; type I inositol-polyphosphate phosphatase): H2O + Ins(1,4,5)P3 = Phosphate + Inositol 1,4-bisphosphate
- ModelSEED rxn33455 (Inositol-1,4,5-trisphosphate 5-phosphatase; 1D-myo-inositol-1,4,5-trisphosphate 5-phosphohydrolase; D-myo-Inositol-1,4,5-trisphosphate 5-phosphohydrolase; D-myo-inositol 1,4,5-triphosphate 5-phosphatase; D-myo-inositol 1,4,5-trisphosphate 5-phosphatase; D-myo-inositol(1,4,5)/(1,3,4,5)-polyphosphate 5-phosphatase; Ins(1,4,5)P3 5-phosphatase; InsP3/Ins(1,3,4,5)P4 5-phosphatase; L-myo-inositol 1,4,5-trisphosphate-monoesterase; inosine triphosphatase; inositol 1,4,5-trisphosphate phosphatase; inositol phosphate 5-phosphomonoesterase; inositol polyphosphate-5-phosphatase; inositol trisphosphate phosphomonoesterase; inositol-1,4,5-trisphosphate 5-phosphatase; inositol-1,4,5-trisphosphate/1,3,4,5-tetrakisphosphate 5-phosphatase; inositol-polyphosphate 5-phosphatase; myo-inositol-1,4,5-trisphosphate 5-phosphatase; rxn101_p; type I inositol-polyphosphate phosphatase): H2O + Ins(1,4,5)P3 = Phosphate + Inositol 1,4-bisphosphate
- VMH MI145PP: Water + 1D-myo-inositol 1,4,5-trisphosphate(6-) => hydrogenphosphate + (1R,2R,3R,4R,5R,6S)-2,3,5,6-tetrahydroxy-4-(phosphonatooxy)cyclohexyl phosphate
